EIF2AK2: innate immunity interactions
Curated in InnateDB. Organism: Homo sapiens.

- CHUK interacts with EIF2AK2 (physical association; EIF2AK2 dna). coimmunoprecipitation, epithelial cell, cervical cancer cell line, PMID 10723127; unspecified method, PMID 10648614
- Complex of 11 interactors (physical association). anti tag coimmunoprecipitation, epithelial cell, embryonic kidney cell line, PMID 21903422
- Complex of 37 interactors (physical association). anti tag coimmunoprecipitation, epithelial cell, embryonic kidney cell line, PMID 21903422
- Complex of 4 interactors (physical association; EIF2AK2 dna). electrophoretic mobility supershift assay, fibroblast cell line, PMID 12954221
- DHX9 interacts with EIF2AK2 (physical association). coimmunoprecipitation, monocyte, peripheral blood, PMID 19229320; affinity chromatography technology, PMID 21903422; affinity chromatography technology, PMID 19229320
- EIF2AK2 interacts with Dhx9 (physical association). coimmunoprecipitation, embryonic fibroblast cell line, PMID 19229320
- EIF2AK2 interacts with IRF9 (physical association; EIF2AK2 dna). chromatin immunoprecipitation assay, epithelial cell of lung, lung adenocarcinoma cell line, PMID 21178011
- EIF2AK2 interacts with JAK1 (physical association). anti bait coimmunoprecipitation, fibroblast, fibrosarcoma cell line, PMID 23236554; affinity chromatography technology, PMID 17290288
- EIF2AK2 interacts with STAT1 (physical association; EIF2AK2 dna). chromatin immunoprecipitation assay, epithelial cell of lung, lung adenocarcinoma cell line, PMID 21178011
- EIF2AK2 interacts with STAT2 (physical association; EIF2AK2 dna). chromatin immunoprecipitation assay, epithelial cell of lung, lung adenocarcinoma cell line, PMID 21178011
- EIF2AK2 physically interacts with MAP3K7 (physical interaction). coimmunoprecipitation, kidney cell line, PMID 12609980
- EIF2AK2 physically interacts with SP3 (physical interaction; EIF2AK2 dna). electrophoretic mobility supershift assay, fibroblast cell line, PMID 12954221; affinity chromatography technology, fibroblast cell line, PMID 12954221
- EIF2AK2 physically interacts with STAT1 (physical interaction; EIF2AK2 dna). affinity chromatography technology, fibroblast cell line, PMID 12954221; chromatin immunoprecipitation assays, amnion, PMID 12954221
- EIF2AK2 physically interacts with Stat1 (physical interaction; EIF2AK2 dna). affinity chromatography technology, embryonic fibroblast cell line, PMID 12954221
- EIF2AK2 physically interacts with Stat2 (physical interaction; EIF2AK2 dna). affinity chromatography technology, embryonic fibroblast cell line, PMID 12954221
- EIF2AK2 physically interacts with TIRAP (physical interaction). anti tag coimmunoprecipitation, kidney cell line, PMID 11526399
- IKBKB physically interacts with EIF2AK2 (physical interaction). gst pull down, PMID 16600570
- ISG15 interacts with EIF2AK2 (physical association). affinity chromatography technology, PMID 16009940; unspecified method, epithelial cell, cervical cancer cell line, PMID 16009940
- SP1 physically interacts with EIF2AK2 (physical interaction; EIF2AK2 dna). electrophoretic mobility supershift assay, fibroblast cell line, PMID 12954221; affinity chromatography technology, fibrosarcoma cell line, PMID 12954221
- STAT2 physically interacts with EIF2AK2 (physical interaction; EIF2AK2 dna). chromatin immunoprecipitation assays, amnion, PMID 12954221
- TYK2 interacts with EIF2AK2 (physical association). anti bait coimmunoprecipitation, fibroblast, fibrosarcoma cell line, PMID 23236554; affinity chromatography technology, PMID 17290288
- Vault physically interacts with EIF2AK2 (physical interaction; Vault rna). electrophoretic mobility shift assay, PMID 22986343; surface plasmon resonance, PMID 22986343